Organism: Homo sapiens
Source: CollecTRI
Content: signed transcription factor to target gene interactions collected from curated and text-mined resources

Activated targets (3):
- VEGFA (vascular endothelial growth factor A): ExTRI, NTNU curated; PMID 12975317
- CCT8 (chaperonin containing TCP1 subunit 8): ExTRI, GOA, NTNU curated; PMID 12788937
- NOS2 (nitric oxide synthase 2): ExTRI, GEREDB; PMID 12896968

Repressed targets (6):
- EGR1 (early growth response 1): ExTRI, NTNU curated; PMID 11566878, 23063436
- FOS (Fos proto-oncogene, AP-1 transcription factor subunit): DoRothEA-A, ExTRI, HTRI, NTNU curated; PMID 15548518, 15684718, 23063436, 7958835
- CCND1 (cyclin D1): ExTRI, NTNU curated; PMID 15684718
- SERPINE1 (serpin family E member 1): ExTRI, NTNU curated; PMID 23708702
- DHFR (dihydrofolate reductase): ExTRI, NTNU curated; PMID 15684718
- MYH6 (myosin heavy chain 6): ExTRI, SIGNOR, TRRUST; PMID 12933792

Targets with no sign in the literature, counted as activated by default (19):
- ACHE (acetylcholinesterase (Yt blood group)): ExTRI; PMID 2522560
- APOA1 (apolipoprotein A1): ExTRI; PMID 9003181
- AQP5 (aquaporin 5): ExTRI; PMID 15640830
- CAV1 (caveolin 1): ExTRI, NTNU curated; PMID 19483189
- CD44 (CD44 molecule (IN blood group)): ExTRI; PMID 10644740
- CHAT (choline O-acetyltransferase): ExTRI; PMID 21123581
- CHRNE (cholinergic receptor nicotinic epsilon subunit): ExTRI; PMID 9761723
- CNTF (ciliary neurotrophic factor): ExTRI; PMID 21123581
- EGF (epidermal growth factor): ExTRI; PMID 9315625
- HMOX1 (heme oxygenase 1): ExTRI, NTNU curated; PMID 16456000, 20348279
- JUN (Jun proto-oncogene, AP-1 transcription factor subunit): ExTRI; PMID 11566878
- KRT8 (keratin 8): ExTRI; PMID 8892757
- MMP10 (matrix metallopeptidase 10): ExTRI; PMID 20432469
- PCYT1A (phosphate cytidylyltransferase 1A, choline): ExTRI, NTNU curated; PMID 16157598, 19168148
- PMEL (premelanosome protein): ExTRI; PMID 1311214
- PRL (prolactin): ExTRI; PMID 8798730
- RHO (rhodopsin): ExTRI; PMID 11023875
- SLC6A2 (solute carrier family 6 member 2): ExTRI; PMID 11023875, 21241805
- SULT1A1 (sulfotransferase family 1A member 1): ExTRI; PMID 18547391

Transcription factor: ELK3 (ETS transcription factor ELK3)
